Organisms with evidence: Streptomyces venezuelae
Source: MetaCyc
The source copy stores no step order; order and directions below are inferred from shared metabolites.

Steps:
1. malonyl-CoA + 6 (S)-methylmalonyl-CoA + 5 NADPH + 12 H+ => narbonolide + 7 coenzyme A + 7 CO2 + 2 H2O + 5 NADP+ (EC 2.3.1.240)
   enzyme: narbonolide synthase [Streptomyces venezuelae], encoded by pikAI (Q9ZGI5) + pikAII (Q9ZGI4) + pikAIII (BN2537_6637) + pikAIV (Q9ZGI2)
   enzyme: editing thioesterase [Streptomyces venezuelae], encoded by pikAV (BN2537_6641)
2. dTDP-D-desosamine + narbonolide => narbomycin + dTDP + H+ (EC 2.4.1.277)
   enzyme: narbonolide desosaminyltransferase [Streptomyces venezuelae], encoded by desVII (Q9ZGH7), desVIII
3. narbomycin + oxygen + 2 reduced ferredoxin [iron-sulfur] cluster + 2 H+ => pikromycin + 2 oxidized ferredoxin [iron-sulfur] cluster + H2O (EC 1.14.15.33)
   enzyme: narbomycin C12-monooxygenase [Streptomyces venezuelae], encoded by picK (O87605)
4. pikromycin + oxygen + 2 reduced ferredoxin [iron-sulfur] cluster + 2 H+ => novapikromycin + 2 oxidized ferredoxin [iron-sulfur] cluster + H2O (EC 1.14.15.33)
   enzyme: pikromycin C14-monooxygenase [Streptomyces venezuelae], encoded by picK (O87605)
5. narbomycin + oxygen + 2 reduced ferredoxin [iron-sulfur] cluster + 2 H+ => neopikromycin + 2 oxidized ferredoxin [iron-sulfur] cluster + H2O (EC 1.14.15.33)
   enzyme: narbomycin C14-monooxygenase [Streptomyces venezuelae], encoded by picK (O87605)
   follows step 2
6. neopikromycin + oxygen + 2 reduced ferredoxin [iron-sulfur] cluster + 2 H+ => novapikromycin + 2 oxidized ferredoxin [iron-sulfur] cluster + H2O (EC 1.14.15.33)
   no enzyme is linked to this step in the database

Genes (8): pikAI, pikAII, pikAIII, pikAIV, pikAV, desVII, desVIII, picK

This is the pathway narbomycin, pikromycin and novapikromycin biosynthesis

Identifier: PWY-7421
Synonyms: narbomycin, picromycin and novapicromycin biosynthesis
Pathway class: Macrolide Antibiotic Biosynthesis
Expected taxonomic range: Streptomycetaceae
